Source: MetaCrop pathway diagram (crop plants)
Compartment: mitochondrion

Processes:
1. S-(2-methylbutanoyl)- dihydrolipoamide-E + CoA <=> (S)-2-MethylbutanoylCoA + lipoamide-E
   catalysed by: dihydrolipoyllysine-residue (2-methylpropanoyl)transferase (EC 2.3.1.168)
2. H+ + (S)-2-MethylbutanoylCoA + FAD <=> trans-2-Methylbut-2-enoyl-CoA + FADH2
   catalysed by: EC 1.3.99.3 (now EC 1.3.8.7, 1.3.8.8 and 1.3.8.9)
3. trans-2-Methylbut-2-enoyl-CoA + H2O <=> (2S,3S)-3-hydroxy-2-methylbutanoyl-CoA
   catalysed by: enoyl-CoA hydratase (EC 4.2.1.17)
4. (2S,3S)-3-hydroxy-2-methylbutanoyl-CoA + NAD+ <=> NADH + H+ + 2-Methylacetoacetyl-CoA
   catalysed by: 3-hydroxy-2-methylbutyryl-CoA dehydrogenase (EC 1.1.1.178)
5. 2-Methylacetoacetyl-CoA + CoA <=> Propionyl-CoA + acetyl-CoA
   catalysed by: acetyl-CoA C-acyltransferase (EC 2.3.1.16)
6. Propionyl-CoA + ATP + HCO3- <=> (S)-methylmalonyl-CoA + ADP + H+
   catalysed by: propionyl-CoA carboxylase (EC 6.4.1.3)
7. (S)-methylmalonyl-CoA <=> (R)-methylmalonyl-CoA
   catalysed by: methylmalonyl-CoA epimerase (EC 5.1.99.1)
8. (R)-methylmalonyl-CoA <=> succinyl-CoA
   catalysed by: methylmalonyl-CoA mutase (EC 5.4.99.2)
9. thiamine diphosphate + S-(2-methylbutanoyl)- dihydrolipoamide-E <=> lipoamide-E + 2-methyl-1-hydroxybutyl-thiamin diphosphate
   catalysed by: 3-methyl-2-oxobutanoate dehydrogenase (2-methylpropanoyl-transferring) (EC 1.2.4.4)
10. NADH + H+ + lipoamide-E <=> NAD+ + dihydrolipoamide-E
   catalysed by: dihydrolipoyl dehydrogenase (EC 1.8.1.4)
11. L-isoleucine + 2-oxoglutarate <=> (S)-3-methyl-2-oxopentanoate + L-glutamate
   catalysed by: branched-chain-amino-acid transaminase (EC 2.6.1.42)
12. (S)-3-methyl-2-oxopentanoate + thiamine diphosphate <=> CO2 + 2-methyl-1-hydroxybutyl-thiamin diphosphate
   catalysed by: 3-methyl-2-oxobutanoate dehydrogenase (2-methylpropanoyl-transferring) (EC 1.2.4.4)

This is the pathway Isoleucine degradation
